Automatic matches of the figure's words to Homo sapiens gene names (unchecked): CGAS, DDT, NLRP3, AIM2, TLR9, MYD88, IRAK1, IRAK4, TRAF6, TBK1, IRF3, IL6

Caption: Maladaptive activation of cytosolic DNA sensing pathways by Lamin A dysfunction. (A) Genomic instability and cytoplasmic DNA accumulation: Mutations or loss of Lamin A induce genomic instability, characterized by increased DNA breaks and replication stress, either throughout the genome or specifically at telomeric regions. This DNA damage, in combination with nuclear fragility and impaired cell division, promotes the formation of nuclear protrusions, nuclear rupture, and buildup of self-DNA in the cytoplasm. Cytoplasmic DNA includes micronuclei, nuclear ssDNA or dsDNA, chromatin fragments, and telomeric DNA. Concurrently, mitochondrial dysfunction, frequently observed in laminopathies, also leads to accumulation of mtDNA in the cytosol. These cytosolic DNA species act as DAMPs, which are recognized by PRRs, triggering inflammatory responses. (B) Cytosolic DNA sensors and inflammatory signaling pathways in laminopathies: (i) cGAS: cytosolic dsDNA is recognized by cGAS, which canonically activates STING via cGAMP production. STING, in turn, recruits and activates either TBK1 or IKK, leading to activation of the transcription factors IRF3 and NFκB, which translocate to the nucleus for transcription of pro-inflammatory cytokines. (ii) TLR9: extracellular or engulfed self-DNA from neighboring damaged cells is detected by TLR9, which recruits the adaptor protein MYD88. This leads to the assembly of a complex IRAK1/4 and the E3 ubiquitin ligase TRAF6, activating the IKK-NFκB signaling cascade and inducing the expression of inflammatory mediators. (iii) AIM2- and NLRP3-inflammasome: AIM2 sensor detects cytosolic dsDNA, while NLRP3 senses oxidized mitochondrial DNA (Ox-mtDNA). Upon DNA recognition, both sensors recruit the ASC, promoting oligomerization and the assembly of the inflammasome complex. The inflammasome activates caspase-1, which processes and matures the pro-inflammatory cytokines IL-1β and IL-18 prior to their secretion
Paper: Sterile inflammation in laminopathies. Rafael Cancado de Faria, et al. Eur J Cell Biol. 2025 Dec;104(4). PMC13249109, F2
Pathway figure: Maladaptive activation of cytosolic DNA sensing pathways by Lamin A dysfunction
